A compound

## Properties
- Formula: C29H42O11
- Exact mass: 566.2727
- Mol weight: 566.64

## Classification
- Phytochemical compounds > Terpenoids > Steroids > Cardanolide
- Natural toxins > Phytotoxins > Glycosides > Cardiac glycosides
- Glycosides > O-glycosides > Cardiac glycosides

Name of this compound: alpha-Antiarin
KEGG compound C08847
Also called: Antiarigenin 3-O-beta-D-antiaroside

## Cross-references
- CAS: 23605-05-2
- PubChem: 11040
- KNApSAcK: C00003601
- NIKKAJI: J91.734F
